Reaction: aldehydo-D-galactose [side 1] + H(+) [side 1] + ADP [side 1] + phosphate [side 1] = aldehydo-D-galactose [side 2] + ATP [side 1] + H2O [side 1]
Mass and charge balanced. Transport between compartments.
Compounds:
- aldehydo-D-galactose (MNXM162496; chebi:17118), C6H12O6, charge 0, SMILES O=C[C@H](O)[C@@H](O)[C@@H](O)[C@H](O)CO
- H(+) (MNXM1; mnx:PROTON), H, charge 1, SMILES [H+]
- ADP (MNXM40333; chebi:456216), C10H12N5O10P2, charge -3, SMILES NC1=NC=NC2=C1N=CN2[C@@H]1O[C@H](COP(=O)([O-])OP(=O)([O-])[O-])[C@@H](O)[C@H]1O
- phosphate (MNXM9; chebi:43474), HO4P, charge -2, SMILES [H]OP(=O)([O-])[O-]
- ATP (MNXM3; chebi:30616), C10H12N5O13P3, charge -4, SMILES NC1=NC=NC2=C1N=CN2[C@@H]1O[C@H](COP(=O)([O-])OP(=O)([O-])OP(=O)([O-])[O-])[C@@H](O)[C@H]1O
- H2O (WATER; mnx:WATER), H2O, charge 0, SMILES [H]O[H]

The same reaction in each source database:
- MetaCyc: D-galactose [outside] + ATP [inside] + H2O [inside] => D-galactose [inside] + ADP [inside] + phosphate [inside] + H+ [inside]

Names: D-galactose ABC transporter; ABC-type D-galactose transporter
EC numbers: 7.5.2.11 (ABC-type D-galactose transporter)
Source identifiers: MetaCyc TRANS-RXN-334
MetaNetX MNXR165372
